EC 3.1.1.42: chlorogenate hydrolase

Reaction catalysed:
- chlorogenate + H2O = L-quinate + (E)-caffeate + H(+)
Other names: chlorogenase
Comments:
- Also acts, more slowly, on isochlorogenate.
- No other substrates are known.
Class: Hydrolases (EC 3.-.-.-) > Acting on ester bonds (EC 3.1.-.-) > Carboxylic ester hydrolases (EC 3.1.1.-)
Rhea reactions: chlorogenate + H2O = L-quinate + (E)-caffeate + H(+) (RHEA:20689)

Swiss-Prot proteins (2 in 2 organisms):
- Aspergillus niger: chlE (A7YN26)
- Mycosarcoma maydis (Corn smut fungus) (Ustilago maydis): chlE (A0A060S684)
